LPA3 receptor
Class: G protein-coupled receptor
Family: Lysophospholipid (LPA) receptors
Genes: human LPAR3; mouse Lpar3; rat Lpar3

Ligands:
- Endogenous: LPA (agonist; pEC50 6.6; mouse; PMID 18781939)
- Endogenous: LPA (agonist; pKd 6.7; human; PMID 10488122)
- Endogenous: farnesyl diphosphate (antagonist; pKd 6.8; human; PMID 17092771)
- Endogenous: farnesyl diphosphate (antagonist, selective; pIC50 6.8; human; PMID 19366702)
- Endogenous: farnesyl monophosphate (antagonist, selective; pKd 7.3; human; PMID 17092771)
- Endogenous: farnesyl monophosphate (antagonist; pIC50 6.3; human; PMID 19366702)
- α-fluoromethylenephosphonate (agonist, selective; pEC50 9.3; human; PMID 15857137)
- 2-oleoyl-LPA (agonist; pEC50 8.0; human; PMID 10922489)
- CpX (agonist; pEC50 7.2; human; PMID 32409422)
- CpY (agonist; pEC50 7.7; human; PMID 32409422)
- NAEPA (agonist; pEC50 5.3; mouse; PMID 18781939)
- OMPT (agonist, selective; pEC50 7.2; human; PMID 12554733)
- T13 (agonist; pEC50 9.3; mouse; PMID 18781939)
- alkyl OMPT (agonist; pEC50 7.2; human; PMID 16892372)
- dioctanoylglycerol pyrophosphate (agonist; pIC50 7.0; human; PMID 11562440)
- oleoyl-thiophosphate (agonist, partial agonist; pEC50 6.3; mouse; PMID 16033271)
- AM966 (antagonist; pIC50 6.8; mouse; PMID 20649573)
- AM966 (antagonist; pIC50 5.7; human; PMID 20649573)
- H2L5186303 (antagonist; pIC50 5.9; human; PMID 19800804)
- Ki16425 (antagonist, family selective; pKi 6.4; human; PMID 14500756)
- VPC12249 (antagonist; pKi 6.4; human; PMID 11723223)
- VPC12249 (antagonist; pIC50 5.2-6.4; human; PMID 18781939, 11723223)
- VPC32179 (antagonist; human; PMID 15125924)
- VPC32183 (antagonist; pIC50 6.8; human; PMID 15125924)
- compound 12 [PMID: 19800804] (antagonist; pIC50 5.5; mouse; PMID 19800804)
- dioctanoylglycerol pyrophosphate (antagonist, selective; pKi 5.5-7.0; human; PMID 14500756, 11562440)
- dodecyl-thiophosphate (antagonist; pKi 7.9; mouse; PMID 16033271)
- dodecylphosphate (antagonist, selective; pKi 7.0; human; PMID 12695531)